UDP-AATGal + di-trans,poly-cis-Undecaprenyl phosphate <=> G13195 + UMP
KEGG reaction R12816

Equation
UDP-AATGal + di-trans,poly-cis-Undecaprenyl phosphate <=> G13195 + UMP

Compounds
UMP (C00105, C9H13N2O9P)
di-trans,poly-cis-Undecaprenyl phosphate (C17556, C55H91O4P)

Pathways
Teichoic acid biosynthesis (map00552)

Enzymes
(EC 2.7.8.-)

Orthologs
AATGal transferase (K25627)

References
Gisch N et al. Lipoteichoic acid of Streptococcus oralis Uo5: a novel biochemical structure comprising an unusual phosphorylcholine substitution pattern compared to Streptococcus pneumoniae. Sci Rep 5:16718 (2015) PMID:26577602
